Cytoplasmic ribosomal proteins
Organism: Danio rerio. WikiPathways WP324.
Classified as: ribosome biogenesis pathway

A ribosomal protein is any of the proteins that, in conjunction with rRNA, make up the ribosomal subunits involved in the cellular process of translation. Ribosomal proteins are among the most highly conserved proteins across all life forms.


Also drawn, without a connecting line: Large (60S) Subunit (rpl17:rpl5a:rpl37a:rplp0:rpl27:rpl6:rpl10:rpl24:rpl14:rpl35a:rpl23:rpl37:rpl7:rpl7a:rplp2 (rplp2a):rpl22:rpl11:rpl28l:rpl3:rpl9:rpl19:rpl12:rpl8:rpl35:rpl13a:rpl18a:rpl13:rpl39:rpl32:rplp1:rpl36:rpl15:rpl40 (uba52):rpl26:rpl38:rpl29:rpl27a:rpl18:rpl41 (mrpl41):rpl31:rpl23a:rpl34:rpl21:rpl10a:rpl4:rpl30:rpl5b:rpl36a complex); Small (40S) Subunit (rps26:rps30 (faub):rps23:rps3a:rps25:rps27a:rps8 (rps8a):rps20:rps15:rps7:rps15a:rps3:rps5:rps21:rps18:rps14:rps29:rps13:rps10:rps16:rpsa:rps12:rps9:rps19:rps11:rps2:rps28:rps4x:rps6:rps24:rps17:rps8b:rps27 (rps27.2) complex)

Members (81): rps26, rpl17, faub, rpl5a, rps23, rpl37a, rplp0, rpl27, rpl6, rpl10, rpl24, rps3a, rpl14, rpl35a, rps25, rpl23, rpl37, rpl7, rps27a, rps8a, rpl7a, rplp2a, rpl22, rpl11, rpl28, rpl3, rpl9, rpl19, rpl12, rps20, rpl8, rps15, rpl35, rpl13a, rps7, rpl18a, rps15a, rps3, rps5, rps21, rpl13, rps18, rpl39, rps14, rpl32, rps29, rplp1, rpl36, rps13, rps10, rps16, rpsa, rpl15, uba52, rps12, rpl26, rpl38, rpl29, rps9, rps19, rpl27a, rpl18, mrpl41, rps11, rps2, rps28, rps4x, rpl31, rps6, rpl23a, rpl34, rps24, rps17, rpl21, rpl10a, rpl4, rpl30, rpl5b, rpl36a, rps8b, rps27.2

Notes on components:
- rps30 (faub): also called faub
- rpl40 (uba52): also called uba52
- rpl41 (mrpl41): also called mrpl41
- rpl30: also known as L25e
References:
- (2018) RPG Ribosomal Protein Gene Database Ribosomal Protein Gene Database. URL http://ribosome.med.miyazaki-u.ac.jp/rpg.cgi?mode=orglist&org=Danio%20rerio